# Flavone and Flavonol Biosynthesis (SMP0012025, PW012886)

Organism: Arabidopsis thaliana
Category: Metabolite Pathway / Metabolic

## Description
Flavonols are a class of flavonoids that have a flavone backbone and a C3 hydroxyl group. These compounds can be found in many fruits and vegetables. This pathway, whereby flavones and flavonols are synthesized and modified, occurs in the cytoplasm and only has a single endoplasmic-reticulum-associated enzyme (flavonoid 3'-hydroxylase) which is coloured dark green in the pathway image. Flavonoid 3'-hydroxylase converts apigenin, aromadendrin (dihydrokaempferol), and kaempferol into luteolin, taxifolin (dihydroquercetin), and quercetin, respectively. Flavonol synthase (FLS) uses oxoglutaric acid and oxygen to catalyze the conversion of dihydroflavonols from flavonols. Requiring Fe2+ and ascorbate as cofactors, FLS converts dihydroquercetin (taxifolin) into quercetin and dihydrokaempferol (aromadendrin) into kaempferol, producing succinic acid, carbon dioxide, and water as byproducts. Four modifications to the flavonol, quercetin, include sulfonation, methylation, glycosylation, and rhamnosylation. Gglycosylation and rhamnosylation are carried out in the chloroplast. Quercetin 3-sulfotransferase utilizes 3'-phosphoadenylyl-sulfate (PAPS) to transfer a sulfate group to quercetin which forms quercetin 3-sulfate. This reaction produces adenosine 3',5'-diphosphate as a byproduct. Quercetin 3'-O-methyltransferase uses S-adenosylmethionine to methylate quercetin to produce isorhamnetin and S-adenosylhomocysteine. Flavonol 3-O-glucosyltransferase catalyzes the conversion of quercetin into isoquercitrin. Flavonol-3-O-rhamnosyltransferase catalyzes two successive reactions to convert quercetin first into quercitrin and then second into quercetin 3-O-rhamnoside 7-O-glucoside. Kaempferol also undergoes modifications such as glycosylation and rhamnosylation. Flavonol 3-O-glucosyltransferase catalyzes the conversion of kaempferol into astragalin. Flavonol-3-O-rhamnosyltransferase catalyzes two successive reactions to convert kaempferol first into afzelin (kaempferin) and then second into kaempferol 3-O-rhamnoside-7-O-glucoside.

## Reactions and transport
1. Oxygen + Aromadendrin + Oxoglutaric acid => Carbon dioxide + Water + Succinic acid + Kaempferol; catalyst: Flavonol synthase (FLS1); EC 1.14.20.6; in Cytoplasm
2. Transport: Kaempferol [Cytoplasm] => Kaempferol [Chloroplast]
3. Oxygen + Kaempferol + [Reduced NADPH---hemoprotein reductase] => Water + Quercetin + [Oxidized NADPH---hemoprotein reductase]; catalyst: Flavonoid 3'-hydroxylase (TT7); EC 1.14.14.82; in Endoplasmic Reticulum Membrane
4. Transport: Quercetin [Cytoplasm] => Quercetin [Chloroplast]
5. Phosphoadenosine phosphosulfate + Quercetin => Hydrogen Ion + Adenosine 3',5'-diphosphate + Quercetin 3'-sulfate; catalyst: Quercetin 3-sulfotransferase (AT3G45070); EC 2.8.2.25; in Cytoplasm
6. S-Adenosylmethionine + Quercetin => Hydrogen Ion + Isorhamnetin + S-Adenosylhomocysteine; catalyst: Quercetin 3'-O-methyltransferase (OMT1); EC 2.1.1.42; in Cytoplasm
7. Uridine diphosphate glucose + Quercetin => Uridine 5'-diphosphate + Isoquercitrin; catalyst: UDP-glycosyltransferase 78D2 (UGT78D2); EC 2.4.1.91; in Chloroplast
8. UDP-L-rhamnose + Quercetin => Uridine 5'-diphosphate + Quercitrin; catalyst: UDP-glycosyltransferase 78D1 (UGT78D1); EC 2.4.1.-; in Chloroplast
9. Uridine diphosphate glucose + Quercitrin => Uridine 5'-diphosphate + Quercetin 3-O-rhamnoside 7-O-glucoside; catalyst: UDP-glycosyltransferase 78D1 (UGT78D1); EC 2.4.1.-; in Chloroplast
10. UDP-L-rhamnose + Kaempferol => Uridine 5'-diphosphate + Afzelin; catalyst: UDP-glycosyltransferase 78D1 (UGT78D1); in Chloroplast
11. Uridine diphosphate glucose + Afzelin => Uridine 5'-diphosphate + Kaempferol 3-O-rhamnoside-7-O-glucoside; catalyst: UDP-glycosyltransferase 78D1 (UGT78D1); EC 2.4.1.-; in Chloroplast
12. Uridine diphosphate glucose + Kaempferol => Astragalin + Uridine 5'-diphosphate; catalyst: UDP-glycosyltransferase 78D2 (UGT78D2); EC 2.4.1.91; in Chloroplast
13. Oxygen + Aromadendrin + [Reduced NADPH---hemoprotein reductase] => Water + [Oxidized NADPH---hemoprotein reductase] + Taxifolin; catalyst: Flavonoid 3'-hydroxylase (TT7); EC 1.14.14.82; in Endoplasmic Reticulum Membrane
14. Oxygen + Taxifolin + Oxoglutaric acid => Carbon dioxide + Water + Succinic acid + Quercetin; catalyst: Flavonol synthase (FLS1); EC 1.14.20.6; in Cytoplasm
15. Oxygen + [Reduced NADPH---hemoprotein reductase] + Apigenin => Water + Luteolin + [Oxidized NADPH---hemoprotein reductase]; catalyst: Flavonoid 3'-hydroxylase (TT7); in Endoplasmic Reticulum Membrane

## Linked pathways
Flavonoid Biosynthesis (SMP0012021) via Aromadendrin, Apigenin

## Proteins
Flavonoid 3'-hydroxylase (TT7, Q9SD85); Flavonol synthase (FLS1, Q96330); Quercetin 3'-O-methyltransferase (OMT1, Q9FK25); Quercetin 3-sulfotransferase (AT3G45070, Q9M1V2); UDP-glycosyltransferase 78D1 (UGT78D1, Q9S9P6); UDP-glycosyltransferase 78D2 (UGT78D2, Q9LFJ8)

## Metabolites
Adenosine 3',5'-diphosphate; Afzelin; Apigenin; Aromadendrin; Astragalin; Carbon dioxide; Hydrogen Ion; Isoquercitrin; Isorhamnetin; Kaempferol; Kaempferol 3-O-rhamnoside-7-O-glucoside; Luteolin; Oxoglutaric acid; Oxygen; Phosphoadenosine phosphosulfate; Quercetin; Quercetin 3'-sulfate; Quercetin 3-O-rhamnoside 7-O-glucoside; Quercitrin; S-Adenosylhomocysteine; S-Adenosylmethionine; Succinic acid; Taxifolin; UDP-L-rhamnose; Uridine 5'-diphosphate; Uridine diphosphate glucose; Water; [Oxidized NADPH---hemoprotein reductase]; [Reduced NADPH---hemoprotein reductase]

## References
PMID 20457455, PMID 12126705, PMID 23473981, PMID 9112784, PMID 9770503, PMID 9405937, PMID 11130713, PMID 27862469, PMID 15234990, PMID 9349713, PMID 9734815, PMID 11030432